Schematic model of intracellular signal components that control S-phase entry in vestibular epithelia from neonatal mammals
Intracellular Signals That Control Cell Proliferation in Mammalian Balance Epithelia: Key Roles for Phosphatidylinositol-3 Kinase, Mammalian Target of Rapamycin, and S6 Kinases in Preference to Calcium, Protein Kinase C, and Mitogen-Activated Protein Kinase. Mireille Montcouquiol, et al. J Neurosci. 2001 Jan 15;21(2):570-580. PMC6763828, F9

A schematic model of intracellular signal components that control S-phase entry in vestibular epithelia from neonatal mammals. Inhibitors and activators that were used to identify the elements in the signaling cascades are shown inboxes. Binding of GGF2 and other growth factors (GF) to receptor tyrosine kinases (RTK, ErbB2) leads to activation in both the PI-3K cascade and the MAPK cascade. Activated ERK–MAPKs can translocate to the nucleus, resulting in changes in gene expression. Active PI-3K leads to the production of PI-3,4-P2 and PI-3,4,5-P3, which can activate PKCs and Akt–PKB. Certain activated isoforms of PKC and Akt–PKB phosphorylate and activate mTOR, which leads to the activation of p70/85 S6Ks. When p70 S6K is active, it phosphorylates and activates the S6 ribosomal protein, which is required for the synthesis of proteins involved in S-phase entry. Activated p85 S6K is translocated to the nucleus and mediates cell-cycle progression. Phospholipase C (PLC) induces the production of DAG and IP3. DAG can activate certain PKCs, which can activate the MAPK pathway. The production of IP3 increases the release of intracellular calcium ([Ca2+]i), which can also lead to the activation of PKCs. The anchorage-dependent proliferative response depends on the level of signals from growth factor receptors as well as anchorage of the cell to the extracellular matrix (ECM) via integrins. Bindings of integrins to specific components of the ECM can lead to the activation of the PI-3K cascade and the MAPK cascade.GGF2, Glial growth factor; ErbB2, receptor tyrosine kinase of the ErbB family; MEK, mitogen-activated protein kinase kinase; p70 S6K, the 70 kDa S6 protein kinase; p85 S6K, the 85 kDa S6 protein kinase; Akt–PKB, protein kinase B.

Text mining of the figure suggests these Homo sapiens genes: CA1, ERBB2, PI3
